Hypoxia-mediated glucose metabolism promotes dynamic O-GlcNAcylation of G6PD facilitating the utilization of PPP to produce NADPH for ROS detoxification
Beyond Glycolysis: Hypoxia Signaling as a Master Regulator of Alternative Metabolic Pathways and the Implications in Clear Cell Renal Cell Carcinoma. Zachary A. Bacigalupa, et al. Cancer Lett. ;489:19-28. PMC7429250, F3

Hypoxia signaling facilitates glucose metabolism by upregulating glucose transporters and other glycolytic machinery. As glucose enters the cell it is phosphorylated into glucose-6-phosphate (G6P) by hexokinase II and then enzymatically converted into fructose-6-phosphate (F6P) by phosphoglucose isomerase. While most F6P continues on into glycolysis, a small fraction is shunted into the hexosamine biosynthetic pathway where it is joined by other metabolic inputs to synthesize the charged sugar UDP-GlcNAc. This sugar moiety serves as the substrate for O-linked glycosylation of Ser/Thr residues on target proteins, a post-translational modification catalyzed the enzyme O-GlcNAc transferase (OGT). Under hypoxic conditions, glucose-6-phosphate dehydrogenase (G6PD) is O-GlcNAc modified resulting in enhanced activity and shuttling of G6P through the PPP, producing ample NADPH for biosynthetic and detoxification processes. In ccRCC, G6PD activity has been shown to be elevated and enhance NADPH production and NOX4 expression supporting tumorigenesis.

Automatic matches of the figure's words to Homo sapiens gene names (unchecked): VHL, PDK1, OGT, G6PD, NOX4
